Lidocaine Sodium Channel Cardiac Muscle Relaxation Action Pathway (SMP0126504)

Organism: Homo sapiens
Category: Metabolite Pathway / Drug Action

Proteins
Voltage-dependent P/Q-type calcium channel subunit alpha-1A (CACNA1A, O00555); Voltage-dependent L-type calcium channel subunit beta-1 (CACNB1, Q02641); Voltage-dependent calcium channel subunit alpha-2/delta-2 (CACNA2D2, Q9NY47); Ryanodine receptor 2 (RYR2, Q92736); Tropomyosin alpha-1 chain (TPM1, P09493); Tropomyosin beta chain (TPM2, P07951); Potassium voltage-gated channel subfamily D member 3 (KCND3, Q9UK17); Kv channel-interacting protein 2 (KCNIP2, Q9NS61); Potassium voltage-gated channel subfamily E member 2 (KCNE2, Q9Y6J6); Potassium voltage-gated channel subfamily H member 2 (KCNH2, Q12809); Putative Dol-P-Glc:Glc(2)Man(9)GlcNAc(2)-PP-Dol alpha-1,2-glucosyltransferase (ALG10B, Q5I7T1); Potassium voltage-gated channel subfamily KQT member 1 (KCNQ1, P51787); Potassium voltage-gated channel subfamily E member 1 (KCNE1, P15382); ATP-binding cassette sub-family C member 8 (ABCC8, Q09428); ATP-sensitive inward rectifier potassium channel 8 (KCNJ8, Q15842); ATP-sensitive inward rectifier potassium channel 11 (KCNJ11, Q14654); ATP-binding cassette sub-family C member 9 (ABCC9, O60706); Inward rectifier potassium channel 2 (KCNJ2, P63252); Inward rectifier potassium channel 4 (KCNJ4, P48050); Potassium voltage-gated channel subfamily A member 5 (KCNA5, P22460); Disks large homolog 1 (DLG1, Q12959); G protein-activated inward rectifier potassium channel 1 (KCNJ3, P48549); G protein-activated inward rectifier potassium channel 4 (KCNJ5, P48544); Potassium channel subfamily K member 1 (KCNK1, O00180); Potassium/sodium hyperpolarization-activated cyclic nucleotide-gated channel 4 (HCN4, Q9Y3Q4); Voltage-dependent T-type calcium channel subunit alpha-1H (CACNA1H, O95180); Voltage-dependent T-type calcium channel subunit alpha-1G (CACNA1G, O43497); Sodium channel protein type 5 subunit alpha (SCN5A, Q14524); cAMP-dependent protein kinase catalytic subunit alpha (PRKACA, P17612); cAMP-dependent protein kinase type I-alpha regulatory subunit (PRKAR1A, P10644)

Compounds and other labels in the diagram
Calcium; Lidocaine; Potassium; Sodium; Troponin

Summary
Lidocaine is a local anesthetic used in a wide variety of superficial and invasive procedures. It can be found under the brand names Agoneaze, Akten, Alivio, Anestacon, Anodyne Lpt, Astero, Band-aid Hurt-free, Cathejell, Curacaine, Depo-medrol With Lidocaine, Dermacinrx Lido V Pak, Dermacinrx Phn Pak, Dermacinrx Prikaan, Diphen, Emla, Fortacin, Glydo, Instillagel, Kenalog, Lido Bdk, Lido-prilo Caine Pack, Lidodan, Lidoderm, Lidopac, Lidopril, Lidopro, Lidothol, Lidotral, Lignospan, Marcaine, Max-freeze, Medi-derm With Lidocaine, Neo-bex, Octocaine, Octocaine With Epinephrine, Oraqix, P-care, P-care X, Pliaglis, Prilolid, Prizotral, Procomycin, Readysharp Anesthetics Plus Ketorolac, Readysharp-A, Readysharp-p40, Readysharp-p80, Relador, Synera, Triple Antibiotic, Venipuncture Px1, Viadur, Xylocaine, Xylocaine With Epinephrine, Xylocard, Xylonor, Zingo, and Ztlido. Ever since its discovery and availability for sale and use in the late 1940s, lidocaine has become an exceptionally commonly used medication. It ultimately elicits its numbing activity by blocking sodium channels so that the neurons of local tissues that have the medication applied on are transiently incapable of signaling the brain regarding sensations. In doing so, however, it can block or decrease muscle contractile, resulting in effects like vasodilation, hypotension, and irregular heart rate, among others. As a result, lidocaine is also considered a class Ib anti-arrhythmic agent. In addition to blocking conduction in nerve axons in the peripheral nervous system, lidocaine has important effects on the central nervous system and cardiovascular system. After absorption, lidocaine may cause stimulation of the CNS followed by depression and in the cardiovascular system, it acts primarily on the myocardium where it may produce decreases in electrical excitability, conduction rate, and force of contraction. Some side effects of using lidocaine may include chest pain, difficulty breathing, and lightheadedness.

References
PMID 29126136, PMID 17443559, PMID 17067740, PMID 4694036, PMID 15046072, PMID 8809036, PMID 11159936, PMID 21349352, PMID 23280837, PMID 28895081, PMID 11287421, PMID 10676964, PMID 11263977, PMID 11034315, PMID 11101505